# Heme A synthase (gene CTAA, UniProt Q6G3L5, HMDBP14066); also called HAS, Cytochrome aa3-controlling protein

Organism: Bartonella henselae str. Houston-1
EC: 1.17.99.9
Specific function: Catalyzes the oxidation of the C8 methyl side group on heme O porphyrin ring into a formyl group.
Domains: COX15-CtaA (PF02628)

## Pathways
Biosynthesis of cofactors (map01240); Biosynthesis of secondary metabolites (map01110); heme A biosynthesis; Oxidative phosphorylation (map00190); Porphyrin and chlorophyll metabolism (map00860); Two-component system (map02020)

## Gene Ontology
Biological process: heme a biosynthetic process
Cellular component: plasma membrane; integral to membrane
Molecular function: oxidoreductase activity, acting on the CH-CH group of donors

## References
PMID 15210978